Automatic matches of the figure's words to Homo sapiens gene names (unchecked): TLR2, TLR1, TLR4, TLR5, TLR6, MYD88, TIRAP, TLR3, IRF3, TLR7, TLR9

Caption: Toll-like receptor signaling. The MyD88-dependent pathway results in nuclear translocation of NF-κB and induction of pro-inflammatory cytokines. TLR3 and TLR4 activate IRF-3 and induce IFN-stimulated regulatory elements through a MyD88-independent signaling pathway.
Paper: The role of TLRs in cervical cancer with HPV infection: a review. Xiao Yang, et al. Signal Transduct Target Ther. 2017;2:17055. PMC5668671, Figure 2
Pathway figure: Toll-like receptor signaling
